Air Pollutants (part 4 of 72)
Homo sapiens, Comparative Toxicogenomics Database, MeSH D000393

- [Air Pollutants results in increased abundance of Particulate Matter analog] which results in decreased expression of ANKRD65 mRNA (PMID 38156290)
- [Air Pollutants results in increased abundance of Particulate Matter] which results in decreased expression of ANKRD65 mRNA (PMID 38156290)
- [Smoke results in increased abundance of Air Pollutants] which results in increased expression of ANKRD66 mRNA (PMID 38245732)
- [Smoke results in increased abundance of Air Pollutants] which results in increased expression of ANKUB1 mRNA (PMID 38245732)
- [Air Pollutants results in increased abundance of Particulate Matter] which results in decreased expression of ANLN mRNA (PMID 37586242, 38156290)
- [Air Pollutants results in increased abundance of Particulate Matter] which results in increased expression of ANO1 mRNA (PMID 37586242)
- [Air Pollutants results in increased abundance of [Acrolein co-treated with methacrylaldehyde co-treated with alpha-pinene co-treated with Ozone]] which results in increased expression of ANO6 mRNA (PMID 32699268)
- [Air Pollutants results in increased abundance of Particulate Matter] which results in decreased expression of ANO7 mRNA (PMID 38156290)
- [Air Pollutants results in increased abundance of Particulate Matter] which results in increased expression of ANO8 mRNA (PMID 37586242)
- [Air Pollutants results in increased abundance of Ozone] which affects the expression of ANP32A mRNA (PMID 35430440)
- [Air Pollutants results in increased abundance of Particulate Matter] which results in increased expression of ANP32A-IT1 mRNA (PMID 37586242)
- [Air Pollutants results in increased abundance of Particulate Matter] which results in decreased expression of ANP32B mRNA (PMID 37586242)
- [Air Pollutants results in increased abundance of Particulate Matter] which results in decreased expression of ANP32E mRNA (PMID 37586242)
- [Air Pollutants results in increased abundance of Particulate Matter analog] which results in decreased expression of ANPEP mRNA (PMID 38156290)
- [Air Pollutants results in increased abundance of Particulate Matter] which results in decreased expression of ANPEP mRNA (PMID 38156290)
- [Air Pollutants results in increased abundance of Particulate Matter analog] which results in decreased expression of ANTKMT mRNA (PMID 38156290)
- [Air Pollutants results in increased abundance of Particulate Matter] which results in decreased expression of ANTKMT mRNA (PMID 38156290)
- [Air Pollutants results in increased abundance of [Acrolein co-treated with methacrylaldehyde co-treated with alpha-pinene co-treated with Ozone]] which results in increased expression of ANTXR1 mRNA (PMID 32699268)
- [Smoke results in increased abundance of Air Pollutants] which results in decreased expression of ANTXR1 mRNA (PMID 38245732)
- [Air Pollutants results in increased abundance of Particulate Matter analog] which results in increased expression of ANTXR2 mRNA (PMID 38156290)
- [Air Pollutants results in increased abundance of Particulate Matter] which results in decreased expression of ANTXR2 mRNA (PMID 37586242)
- [Air Pollutants results in increased abundance of Particulate Matter] which results in increased expression of ANTXR2 mRNA (PMID 38156290)
- [Air Pollutants results in increased abundance of [Acrolein co-treated with methacrylaldehyde co-treated with alpha-pinene co-treated with Ozone]] which results in decreased expression of ANXA1 mRNA (PMID 32699268)
- [Air Pollutants results in increased abundance of Ozone] which affects the expression of ANXA1 mRNA (PMID 35430440)
- [Air Pollutants results in increased abundance of Ozone] which affects the expression of ANXA2 mRNA (PMID 35430440)
- [Air Pollutants results in increased abundance of Particulate Matter] which results in decreased expression of ANXA2 mRNA (PMID 38156290)
- [[Coal results in increased abundance of Smoke] which results in increased abundance of Air Pollutants] which results in decreased expression of ANXA2P1 mRNA (PMID 26468118)
- [Air Pollutants results in increased abundance of Particulate Matter] which results in decreased expression of ANXA2P2 mRNA (PMID 37586242)
- [Air Pollutants results in increased abundance of Particulate Matter analog] which results in decreased expression of ANXA2R mRNA (PMID 38156290)
- [Air Pollutants results in increased abundance of Particulate Matter] which results in decreased expression of ANXA2R mRNA (PMID 38156290)
- [Air Pollutants results in increased abundance of Particulate Matter] which results in decreased expression of ANXA3 mRNA (PMID 37586242)
- [Air Pollutants results in increased abundance of Particulate Matter] which results in decreased expression of ANXA4 mRNA (PMID 37586242)
- [Air Pollutants results in increased abundance of Particulate Matter] which results in decreased expression of ANXA5 mRNA (PMID 37586242)
- [Smoke results in increased abundance of Air Pollutants] which results in decreased expression of ANXA5 mRNA (PMID 38245732)
- [Air Pollutants results in increased abundance of Ozone] which affects the expression of ANXA6 mRNA (PMID 35430440)
- [Air Pollutants results in increased abundance of Particulate Matter analog] which results in decreased expression of ANXA6 mRNA (PMID 38156290)
- [Air Pollutants results in increased abundance of Particulate Matter] which results in decreased expression of ANXA6 mRNA (PMID 38156290)
- [Air Pollutants results in increased abundance of Ozone] which affects the expression of ANXA7 mRNA (PMID 35430440)
- [Air Pollutants results in increased abundance of Particulate Matter] which results in decreased expression of ANXA7 mRNA (PMID 37586242)
- [Air Pollutants results in increased abundance of Particulate Matter analog] which results in decreased expression of ANXA8 mRNA (PMID 38156290)
- [Air Pollutants results in increased abundance of Particulate Matter] which results in decreased expression of ANXA8 mRNA (PMID 38156290)
- [Smoke results in increased abundance of Air Pollutants] which results in decreased expression of ANXA8 mRNA (PMID 38245732)
- [Air Pollutants results in increased abundance of Particulate Matter] which results in decreased expression of ANXA8L1 mRNA (PMID 38156290)
- [Air Pollutants results in increased abundance of Particulate Matter] which results in increased expression of AOC1 mRNA (PMID 37586242)
- [Air Pollutants results in increased abundance of Ozone] which affects the expression of AOC2 mRNA (PMID 35430440)
- [Air Pollutants results in increased abundance of Particulate Matter] which results in increased expression of AOC2 mRNA (PMID 38156290)
- [Air Pollutants results in increased abundance of Ozone] which affects the expression of AOC3 mRNA (PMID 35430440)
- [Air Pollutants results in increased abundance of [Acrolein co-treated with methacrylaldehyde co-treated with alpha-pinene co-treated with Ozone]] which results in increased expression of AOPEP mRNA (PMID 32699268)
- [Air Pollutants results in increased abundance of Particulate Matter analog] which results in decreased expression of AOPEP mRNA (PMID 38156290)
- [Air Pollutants results in increased abundance of Particulate Matter] which results in decreased expression of AOPEP mRNA (PMID 38156290)
- [Air Pollutants results in increased abundance of [Acrolein co-treated with methacrylaldehyde co-treated with alpha-pinene co-treated with Ozone]] which results in increased oxidation of AP1AR mRNA (PMID 32699268)
- [Smoke results in increased abundance of Air Pollutants] which results in decreased expression of AP1AR mRNA (PMID 38245732)
- [Air Pollutants results in increased abundance of [Acrolein co-treated with methacrylaldehyde co-treated with alpha-pinene co-treated with Ozone]] which results in increased oxidation of AP1B1 mRNA (PMID 32699268)
- [Air Pollutants results in increased abundance of [Acrolein co-treated with methacrylaldehyde co-treated with alpha-pinene co-treated with Ozone]] which results in increased oxidation of AP1G1 mRNA (PMID 32699268)
- [Air Pollutants results in increased abundance of [Acrolein co-treated with methacrylaldehyde co-treated with alpha-pinene co-treated with Ozone]] which results in increased oxidation of AP1G2 mRNA (PMID 32699268)
- [Smoke results in increased abundance of Air Pollutants] which results in increased expression of AP1G2 mRNA (PMID 38245732)
- [Air Pollutants results in increased abundance of [Acrolein co-treated with methacrylaldehyde co-treated with alpha-pinene co-treated with Ozone]] which results in increased oxidation of AP1S1 mRNA (PMID 32699268)
- [Air Pollutants results in increased abundance of Particulate Matter] which results in decreased expression of AP1S2 mRNA (PMID 37586242)
- [Air Pollutants results in increased abundance of Ozone] which affects the expression of AP1S3 mRNA (PMID 35430440)
- [Air Pollutants results in increased abundance of [Acrolein co-treated with methacrylaldehyde co-treated with alpha-pinene co-treated with Ozone]] which results in increased oxidation of AP2A1 mRNA (PMID 32699268)
- [Air Pollutants results in increased abundance of Ozone] which affects the expression of AP2A1 mRNA (PMID 35430440)
- [Air Pollutants results in increased abundance of Particulate Matter analog] which results in decreased expression of AP2A1 mRNA (PMID 38156290)
- [Air Pollutants results in increased abundance of Particulate Matter] which results in decreased expression of AP2A1 mRNA (PMID 38156290)
- [Air Pollutants results in increased abundance of Particulate Matter] which results in increased expression of AP2A1 mRNA (PMID 37586242)
- [Air Pollutants results in increased abundance of [Acrolein co-treated with methacrylaldehyde co-treated with alpha-pinene co-treated with Ozone]] which results in increased oxidation of AP2A2 mRNA (PMID 32699268)
- [Air Pollutants results in increased abundance of Ozone] which affects the expression of AP2A2 mRNA (PMID 35430440)
- [Air Pollutants results in increased abundance of [Acrolein co-treated with methacrylaldehyde co-treated with alpha-pinene co-treated with Ozone]] which results in increased oxidation of AP2M1 mRNA (PMID 32699268)
- [Air Pollutants results in increased abundance of Particulate Matter] which results in decreased expression of AP2S1 mRNA (PMID 37586242)
- [Air Pollutants results in increased abundance of [Acrolein co-treated with methacrylaldehyde co-treated with alpha-pinene co-treated with Ozone]] which results in increased oxidation of AP3D1 mRNA (PMID 32699268)
- [Air Pollutants results in increased abundance of Ozone] which affects the expression of AP3D1 mRNA (PMID 35430440)
- [Air Pollutants results in increased abundance of Particulate Matter] which results in decreased expression of AP3M1 mRNA (PMID 37586242)
- [Air Pollutants results in increased abundance of Particulate Matter] which results in decreased expression of AP3S1 mRNA (PMID 37586242)
- [Smoke results in increased abundance of Air Pollutants] which results in decreased expression of AP3S1 mRNA (PMID 38245732)
- [Air Pollutants results in increased abundance of Ozone] which affects the expression of AP5B1 mRNA (PMID 35430440)
- [Air Pollutants results in increased abundance of Particulate Matter] which results in decreased expression of AP5M1 mRNA (PMID 37586242)
- [Air Pollutants results in increased abundance of [Acrolein co-treated with methacrylaldehyde co-treated with alpha-pinene co-treated with Ozone]] which affects the expression of AP5Z1 mRNA (PMID 32699268)
- [Air Pollutants results in increased abundance of Ozone] which affects the expression of AP5Z1 mRNA (PMID 35430440)
- [Air Pollutants results in increased abundance of Particulate Matter] which results in increased expression of APAF1 mRNA (PMID 36442402)
- [Air Pollutants results in increased abundance of [Acrolein co-treated with methacrylaldehyde co-treated with alpha-pinene co-treated with Ozone]] which results in decreased expression of APBB2 mRNA (PMID 32699268)
- [Air Pollutants results in increased abundance of [Acrolein co-treated with methacrylaldehyde co-treated with alpha-pinene co-treated with Ozone]] which results in increased expression of APBB3 mRNA (PMID 32699268)
- [Air Pollutants results in increased abundance of Ozone] which affects the expression of APBB3 mRNA (PMID 35430440)
- [Air Pollutants results in increased abundance of Particulate Matter] which results in increased expression of APC2 mRNA (PMID 37586242)
- [Air Pollutants results in increased abundance of Particulate Matter] which results in decreased expression of APEX1 mRNA (PMID 26298100)
- [Air Pollutants results in increased abundance of Particulate Matter] which results in increased methylation of APEX1 promoter (PMID 29615218)
- [Air Pollutants results in increased abundance of Soot] which results in increased methylation of APEX1 promoter (PMID 29615218)
- [Smoke results in increased abundance of Air Pollutants] which results in decreased expression of APH1A mRNA (PMID 38245732)
- [Air Pollutants results in increased abundance of Particulate Matter analog] which results in increased expression of APLF mRNA (PMID 38156290)
- [[Coal results in increased abundance of Smoke] which results in increased abundance of Air Pollutants] which results in decreased expression of APLF mRNA (PMID 26468118)
- [Air Pollutants results in increased abundance of Particulate Matter] which results in decreased expression of APLN mRNA (PMID 38156290)
- [Air Pollutants results in increased abundance of Particulate Matter analog] which results in decreased expression of APLP1 mRNA (PMID 38156290)
- [Air Pollutants results in increased abundance of Particulate Matter] which results in decreased expression of APLP1 mRNA (PMID 38156290)
- [Air Pollutants results in increased abundance of [Acrolein co-treated with methacrylaldehyde co-treated with alpha-pinene co-treated with Ozone]] which results in increased oxidation of APLP2 mRNA (PMID 32699268)
- [Air Pollutants results in increased abundance of Particulate Matter] which results in increased expression of APOA1 mRNA (PMID 37586242)
- [Air Pollutants results in increased abundance of Particulate Matter] which results in decreased expression of APOA4 mRNA (PMID 38200189)
- [Air Pollutants results in increased abundance of Particulate Matter] which results in increased expression of APOA4 mRNA (PMID 37586242)
- [Air Pollutants results in increased abundance of Particulate Matter] which results in decreased expression of APOB mRNA (PMID 38156290)
- [Air Pollutants results in increased abundance of Ozone] which affects the expression of APOBEC3A mRNA (PMID 35430440)
- [Air Pollutants results in increased abundance of Ozone] which affects the expression of APOBEC3G mRNA (PMID 35430440)
- [Smoke results in increased abundance of Air Pollutants] which results in increased expression of APOBEC4 mRNA (PMID 38245732)
- [Air Pollutants results in increased abundance of Ozone] which affects the expression of APOBR mRNA (PMID 35430440)
- [Air Pollutants results in increased abundance of Particulate Matter] which results in increased expression of APOD mRNA (PMID 37586242)
- [Air Pollutants results in increased abundance of Particulate Matter analog] which results in decreased expression of APOE mRNA (PMID 38156290)
- [Air Pollutants results in increased abundance of Particulate Matter] which results in decreased expression of APOE mRNA (PMID 38156290)
- [Air Pollutants results in increased abundance of Particulate Matter] which results in increased expression of APOE mRNA (PMID 37586242)
- [Smoke results in increased abundance of Air Pollutants] which results in decreased expression of APOE mRNA (PMID 38245732)
- [Air Pollutants results in increased abundance of Particulate Matter] which results in decreased expression of APOL1 mRNA (PMID 38156290)
- [Air Pollutants results in increased abundance of Particulate Matter] which results in increased expression of APOL2 mRNA (PMID 37586242)
- [Air Pollutants results in increased abundance of [Acrolein co-treated with methacrylaldehyde co-treated with alpha-pinene co-treated with Ozone]] which results in decreased expression of APOL3 mRNA (PMID 32699268)
- [Air Pollutants results in increased abundance of Ozone] which affects the expression of APOL3 mRNA (PMID 35430440)
- [Air Pollutants results in increased abundance of Particulate Matter] which affects the expression of APOL3 mRNA (PMID 38156290)
- [Air Pollutants results in increased abundance of [Acrolein co-treated with methacrylaldehyde co-treated with alpha-pinene co-treated with Ozone]] which results in decreased expression of APOLD1 mRNA (PMID 32699268)
- [Air Pollutants results in increased abundance of Particulate Matter] which results in decreased expression of APOOL mRNA (PMID 37586242)
- [Air Pollutants results in increased abundance of [Acrolein co-treated with methacrylaldehyde co-treated with alpha-pinene co-treated with Ozone]] which results in increased expression of and results in increased oxidation of APP mRNA (PMID 32699268)
- [Air Pollutants results in increased abundance of Particulate Matter] which results in decreased expression of APPL1 mRNA (PMID 37586242)
- [Air Pollutants results in increased abundance of [Acrolein co-treated with methacrylaldehyde co-treated with alpha-pinene co-treated with Ozone]] which results in increased oxidation of APTX mRNA (PMID 32699268)
- [Air Pollutants results in increased abundance of Particulate Matter analog] which results in decreased expression of AQP3 mRNA (PMID 38156290)
- [Air Pollutants results in increased abundance of Particulate Matter] which results in decreased expression of AQP3 mRNA (PMID 38156290)
- [Air Pollutants results in increased abundance of Particulate Matter] which results in increased expression of AQP3 mRNA (PMID 37586242)
- [Smoke results in increased abundance of Air Pollutants] which results in increased expression of AQP3 mRNA (PMID 38245732)
- [Air Pollutants results in increased abundance of Particulate Matter] which results in increased expression of AQP4 mRNA (PMID 37586242)
- [Smoke results in increased abundance of Air Pollutants] which results in decreased expression of AQP4 mRNA (PMID 38245732)
- [Air Pollutants results in increased abundance of Particulate Matter analog] which results in decreased expression of AQP5 mRNA (PMID 38156290)
- [Air Pollutants results in increased abundance of Particulate Matter] which results in decreased expression of AQP5 mRNA (PMID 38156290)
- [Smoke results in increased abundance of Air Pollutants] which results in increased expression of AQP5 mRNA (PMID 38245732)
- [Air Pollutants results in increased abundance of Particulate Matter] which results in increased expression of AQP7 mRNA (PMID 37586242)
- [Air Pollutants results in increased abundance of Particulate Matter] which results in decreased expression of AQP8 mRNA (PMID 38200189)
- [Air Pollutants results in increased abundance of Ozone] which affects the expression of AQP9 mRNA (PMID 35430440)
- [Air Pollutants results in increased abundance of [Acrolein co-treated with methacrylaldehyde co-treated with alpha-pinene co-treated with Ozone]] which results in increased oxidation of AR mRNA (PMID 32699268)
- [Air Pollutants results in increased abundance of Particulate Matter] which results in decreased expression of AR mRNA (PMID 38156290)
- [Air Pollutants results in increased abundance of Ozone] which affects the expression of ARAF mRNA (PMID 35430440)
- [Air Pollutants results in increased abundance of [Acrolein co-treated with methacrylaldehyde co-treated with alpha-pinene co-treated with Ozone]] which results in decreased expression of and results in increased oxidation of ARAP1 mRNA (PMID 32699268)
- [Air Pollutants results in increased abundance of Ozone] which affects the expression of ARAP1 mRNA (PMID 35430440)
- [Air Pollutants results in increased abundance of Particulate Matter] which results in increased expression of ARAP2 mRNA (PMID 38156290)
- [Air Pollutants results in increased abundance of Ozone] which affects the expression of ARAP3 mRNA (PMID 35430440)
- [Air Pollutants results in increased abundance of [Acrolein co-treated with methacrylaldehyde co-treated with alpha-pinene co-treated with Ozone]] which results in increased oxidation of ARCN1 mRNA (PMID 32699268)
- [Air Pollutants results in increased abundance of Ozone] which affects the expression of ARCN1 mRNA (PMID 35430440)
- [Air Pollutants results in increased abundance of Particulate Matter analog] which results in increased expression of AREG mRNA (PMID 38156290)
- [Air Pollutants results in increased abundance of Particulate Matter] which results in increased expression of AREG mRNA (PMID 38156290)
- [Smoke results in increased abundance of Air Pollutants] which results in decreased expression of AREG mRNA (PMID 38245732)
- [Air Pollutants results in increased abundance of [Acrolein co-treated with methacrylaldehyde co-treated with alpha-pinene co-treated with Ozone]] which results in increased expression of AREL1 mRNA (PMID 32699268)
- [Air Pollutants results in increased abundance of Particulate Matter] which results in decreased expression of ARF4 mRNA (PMID 37586242)
- [Smoke results in increased abundance of Air Pollutants] which results in decreased expression of ARF4 mRNA (PMID 38245732)
- [Air Pollutants results in increased abundance of Ozone] which affects the expression of ARFGAP1 mRNA (PMID 35430440)
- [Air Pollutants results in increased abundance of [Acrolein co-treated with methacrylaldehyde co-treated with alpha-pinene co-treated with Ozone]] which results in increased expression of and results in increased oxidation of ARFGAP2 mRNA (PMID 32699268)
- [Air Pollutants results in increased abundance of [Acrolein co-treated with methacrylaldehyde co-treated with alpha-pinene co-treated with Ozone]] which results in increased oxidation of ARFGAP3 mRNA (PMID 32699268)
- [Air Pollutants results in increased abundance of [Acrolein co-treated with methacrylaldehyde co-treated with alpha-pinene co-treated with Ozone]] which results in increased oxidation of ARFGEF1 mRNA (PMID 32699268)
- [Air Pollutants results in increased abundance of Particulate Matter] which results in increased expression of ARFGEF3 mRNA (PMID 38156290)
- [Air Pollutants results in increased abundance of [Acrolein co-treated with methacrylaldehyde co-treated with alpha-pinene co-treated with Ozone]] which results in decreased expression of ARFIP1 mRNA (PMID 32699268)
- [Air Pollutants results in increased abundance of [Acrolein co-treated with methacrylaldehyde co-treated with alpha-pinene co-treated with Ozone]] which results in increased expression of ARFIP2 mRNA (PMID 32699268)
- [Air Pollutants results in increased abundance of Particulate Matter] which results in increased expression of ARG2 mRNA (PMID 38156290)
- [Air Pollutants results in increased abundance of Ozone] which affects the expression of ARGLU1 mRNA (PMID 35430440)
- [Air Pollutants results in increased abundance of Particulate Matter] which results in decreased expression of ARGLU1 mRNA (PMID 37586242)
- [Smoke results in increased abundance of Air Pollutants] which results in increased expression of ARHGAP1 mRNA (PMID 38245732)
- [Smoke results in increased abundance of Air Pollutants] which results in increased expression of ARHGAP11A mRNA (PMID 38245732)
- [Air Pollutants results in increased abundance of Particulate Matter] which results in decreased expression of ARHGAP18 mRNA (PMID 37586242)
- [Smoke results in increased abundance of Air Pollutants] which results in increased expression of ARHGAP18 mRNA (PMID 38245732)
- [Air Pollutants results in increased abundance of [Acrolein co-treated with methacrylaldehyde co-treated with alpha-pinene co-treated with Ozone]] which results in increased oxidation of ARHGAP19 mRNA (PMID 32699268)
- [Air Pollutants results in increased abundance of Particulate Matter] which results in decreased expression of ARHGAP19 mRNA (PMID 37586242)
- [Air Pollutants results in increased abundance of Particulate Matter analog] which results in decreased expression of ARHGAP22 mRNA (PMID 38156290)
- [Air Pollutants results in increased abundance of Particulate Matter] which results in decreased expression of ARHGAP22 mRNA (PMID 38156290)
- [Air Pollutants results in increased abundance of [Acrolein co-treated with methacrylaldehyde co-treated with alpha-pinene co-treated with Ozone]] which results in decreased expression of ARHGAP23 mRNA (PMID 32699268)
- [Air Pollutants results in increased abundance of Particulate Matter analog] which results in decreased expression of ARHGAP23 mRNA (PMID 38156290)
- [Air Pollutants results in increased abundance of Particulate Matter] which results in decreased expression of ARHGAP23 mRNA (PMID 38156290)
- [Air Pollutants results in increased abundance of Particulate Matter] which results in increased expression of ARHGAP23 mRNA (PMID 37586242)
- [Air Pollutants results in increased abundance of Ozone] which affects the expression of ARHGAP24 mRNA (PMID 35430440)
- [Air Pollutants results in increased abundance of Particulate Matter analog] which results in decreased expression of ARHGAP24 mRNA (PMID 38156290)
- [Air Pollutants results in increased abundance of Particulate Matter] which results in decreased expression of ARHGAP24 mRNA (PMID 38156290)
- [Air Pollutants results in increased abundance of [Acrolein co-treated with methacrylaldehyde co-treated with alpha-pinene co-treated with Ozone]] which results in increased oxidation of ARHGAP26 mRNA (PMID 32699268)
- [Air Pollutants results in increased abundance of Ozone] which affects the expression of ARHGAP26 mRNA (PMID 35430440)
- [Air Pollutants results in increased abundance of Ozone] which affects the expression of ARHGAP27 mRNA (PMID 35430440)
- [Air Pollutants results in increased abundance of Particulate Matter] which results in increased expression of ARHGAP27 mRNA (PMID 37586242)
- [Air Pollutants results in increased abundance of Particulate Matter] which results in decreased expression of ARHGAP28 mRNA (PMID 38156290)
- [Air Pollutants results in increased abundance of Ozone] which affects the expression of ARHGAP30 mRNA (PMID 35430440)
- [Air Pollutants results in increased abundance of Particulate Matter] which results in increased expression of ARHGAP30 mRNA (PMID 37586242)
- [Air Pollutants results in increased abundance of Particulate Matter] which results in increased expression of ARHGAP39 mRNA (PMID 37586242)
- [Air Pollutants results in increased abundance of Ozone] which affects the expression of ARHGAP4 mRNA (PMID 35430440)
- [Air Pollutants results in increased abundance of Ozone] which affects the expression of ARHGAP45 mRNA (PMID 35430440)
- [Air Pollutants results in increased abundance of Particulate Matter] which results in decreased expression of ARHGAP45 mRNA (PMID 38156290)
- [Air Pollutants results in increased abundance of Ozone] which affects the expression of ARHGAP9 mRNA (PMID 35430440)
- [Air Pollutants results in increased abundance of Particulate Matter] which results in increased expression of ARHGAP9 mRNA (PMID 37586242)
- [Air Pollutants results in increased abundance of Ozone] which affects the expression of ARHGDIA mRNA (PMID 35430440)
- [Air Pollutants results in increased abundance of Particulate Matter] which results in decreased expression of ARHGDIA mRNA (PMID 38156290)
- [Air Pollutants results in increased abundance of Particulate Matter] which results in increased expression of ARHGDIA mRNA (PMID 37586242)
- [Air Pollutants results in increased abundance of [Acrolein co-treated with methacrylaldehyde co-treated with alpha-pinene co-treated with Ozone]] which results in increased oxidation of ARHGDIB mRNA (PMID 32699268)
- [Air Pollutants results in increased abundance of Particulate Matter analog] which results in decreased expression of ARHGDIB mRNA (PMID 38156290)
- [Air Pollutants results in increased abundance of Particulate Matter] which results in decreased expression of ARHGDIB mRNA (PMID 38156290, 38200189)
- [Air Pollutants results in increased abundance of Ozone] which affects the expression of ARHGEF1 mRNA (PMID 35430440)
- [Air Pollutants results in increased abundance of Ozone] which affects the expression of ARHGEF11 mRNA (PMID 35430440)
- [Air Pollutants results in increased abundance of Particulate Matter] which results in increased expression of ARHGEF11 mRNA (PMID 37586242)
- [Smoke results in increased abundance of Air Pollutants] which results in increased expression of ARHGEF12 mRNA (PMID 38245732)
- [Air Pollutants results in increased abundance of [Acrolein co-treated with methacrylaldehyde co-treated with alpha-pinene co-treated with Ozone]] which results in increased oxidation of ARHGEF16 mRNA (PMID 32699268)
- [Air Pollutants results in increased abundance of Ozone] which affects the expression of ARHGEF2 mRNA (PMID 35430440)
- [Air Pollutants results in increased abundance of Ozone] which affects the expression of ARHGEF3 mRNA (PMID 35430440)
- [Air Pollutants results in increased abundance of Ozone] which affects the expression of ARHGEF39 mRNA (PMID 35430440)
- [Air Pollutants results in increased abundance of Particulate Matter] which results in decreased expression of ARHGEF39 mRNA (PMID 38156290)
- [Air Pollutants results in increased abundance of Ozone] which affects the expression of ARHGEF40 mRNA (PMID 35430440)
- [Air Pollutants results in increased abundance of Ozone] which affects the expression of ARHGEF6 mRNA (PMID 35430440)
- [Air Pollutants results in increased abundance of [Acrolein co-treated with methacrylaldehyde co-treated with alpha-pinene co-treated with Ozone]] which results in decreased expression of ARHGEF9 mRNA (PMID 32699268)
- [Air Pollutants results in increased abundance of [Acrolein co-treated with methacrylaldehyde co-treated with alpha-pinene co-treated with Ozone]] which results in increased oxidation of ARID1B mRNA (PMID 32699268)
